Relations between molecules in a Homo sapiens pathway from INOH.
These relations were computed from reaction records, so a cited paper may support only one of the underlying steps. Where INOH names a whole class, such as kinases, every member is listed, tested or not.

Each of (R)-S-lactoylglutathione, glutathione is consumed under control of GLO1.
methylglyoxal is consumed under control of GLO1 [PMID 7684374, 8449929, 9705294].
(R)-S-lactoylglutathione is used to produce glutathione, methylglyoxal.
Each of glutathione, methylglyoxal is used to produce (R)-S-lactoylglutathione.
GLO1 controls production of (R)-S-lactoylglutathione, glutathione, methylglyoxal.
glutathione reacts with methylglyoxal.

Genes (1): GLO1
Small molecules (3): (R)-S-lactoylglutathione; glutathione; methylglyoxal

Pathway: (R)-S-Lactoyl-glutathione = Glutathione + Methyl-glyoxal ( Pyruvate metabolism )